EC 3.2.2.28: double-stranded uracil-DNA glycosylase (BRENDA)
Reaction: Specifically hydrolyses mismatched double-stranded DNA and polynucleotides, releasing free uracil
Class: Hydrolases > Glycosylases > Hydrolysing N-glycosyl compounds
Synonyms: double stranded DNA specific UDG, double-strand uracil-DNA glycosylase, double-stranded uracil-DNA glycosylase, dsDNA specific UDG, dsUDG, Dug, family 5 UDGb, family 5 uracil DNA glycosylase, G:T/U mismatch-specific DNA glycosylase, More, MUG, UDG, UdgB, uracil DNA glycosylase

Protein:
- Escherichia coli [Sung 2000, Saparbaev 1998]
- mug (P0A9H1); Escherichia coli [Barrett 1998, Barrett 1999, O'Neill 2003, Mokkapati 2001, Gallinari 1996]
- udgb (Q5SJ65); Thermus thermophilus, Thermus thermophilus HB8 / ATCC 27634 / DSM 579 [Xia 2014]
- ung (A5U6Y7) (gene Rv1259 encoding UdgB); Mycobacterium tuberculosis, Mycobacterium tuberculosis H37Ra / ATCC 25177 [Srinath 2007]

Natural substrates and products:
- Mug is expressed poorly in exponentially growing cells and has no apparent role in mutation avoidance in these cells. Mug is fairly abundant in stationary-phase cells and has an important anti-mutator role at this stage of cell growth; Escherichia coli [Mokkapati 2001]
- hypoxanthine-mismatched double-stranded DNA + H2O -> hypoxanthine + double-stranded DNA with abasic site (the enzyme also acts as a hypoxanthine DNA glycosylase with the strongest activity on the G/I base pair but no activity detected on the C/I base pair); Thermus thermophilus, Thermus thermophilus HB8 / ATCC 27634 / DSM 579 [Xia 2014]
- uracil-mismatched double-stranded DNA + H2O -> uracil + double-stranded DNA with abasic site (the enzyme acts as a double-stranded uracil DNA glycosylase with a relatively low activity on the A/U base pair); Thermus thermophilus, Thermus thermophilus HB8 / ATCC 27634 / DSM 579 [Xia 2014]
- xanthine-mismatched double-stranded DNA + H2O -> xanthine + double-stranded DNA with abasic site; Thermus thermophilus, Thermus thermophilus HB8 / ATCC 27634 / DSM 579 [Xia 2014]
- xanthine-mismatched single-stranded DNA + H2O -> xanthine + single-stranded DNA with abasic site; Thermus thermophilus [Xia 2014]

Substrates and products:
- 5-Hydroxyuracil and inosine (hypoxanthine) show cleavage rates 23 orders of magnitude slower than 3,N4-ethenocytosine. Thymine, 5-hydroxymethyluracil, and 5-hydroxycytosine are cleaved to some extent, although extremely slowly; Escherichia coli [O'Neill 2003]
- UdgB substrate specificity with diverse DNA oligomers, overview, the enzyme excises ethenocytosine and hypoxanthine from dsDNA, in addition to uracil present as a single-nucleotide bulge in dsDNA, but excision of 5-OH-C, dihydroxyuracil, and epsilonA is undetectable, MtuUdgB does not excise uracil from SSU9 ssDNA, mechanism of action, overview; Mycobacterium tuberculosis, Mycobacterium tuberculosis H37Ra / ATCC 25177 [Srinath 2007]
- activity is not detected on DNA containing a T/G mispair or single-stranded DNA containing either a site-specific uracil or 3,N4-ethenocytosine residue. Endonuclease IV stimulates Dug activity by enhancing the rate and extent of uracil excision by promoting dissociation of Dug from the apyrimidinic-site/G-containing 34-mer. Catalytically active endonuclease IV is required to mediate Dug turnover; Escherichia coli [Sung 2000]
- inactive on single-stranded oligo(U); Escherichia coli [Gallinari 1996]
- the enzyme showed no activity on oxanine-containing DNA substrates, uracil-mismatched single-stranded DNA and hypoxanthine-mismatched single-stranded DNA; Thermus thermophilus, Thermus thermophilus HB8 / ATCC 27634 / DSM 579 [Xia 2014]
- the excision of thymine in a G/T mismatch by dsUDG is extremely low. This enzymatic activity does not have a real biological significance; Escherichia coli [Saparbaev 1998]
- 3,N4-ethenocytosine-containing single-stranded DNA + H2O -> 3,N4-ethenocytosine + single-stranded DNA with abasic site (the enzyme excised both 3,N4-ethenocytosine and uracil from DNA. 3,N4-ethenocytosine is significantly better as a substrate in terms of binding and hydrolysis. The tighter binding of the 3,N4-ethenocytosine containing substrate by MUG probably also accounts for its activity against single-stranded DNA containing 3,N4-ethenocytosine. Cleavage of the single-stranded substrate is 1500fold slower than the double-stranded substrate); Escherichia coli [O'Neill 2003]
- 3,N4-ethenocytosine-mismatched double-stranded DNA + H2O -> 3,N4-ethenocytosine + double-stranded DNA with abasic site; Escherichia coli [Mokkapati 2001]
- 3,N4-ethenocytosine-mismatched double-stranded DNA + H2O -> 3,N4-ethenocytosine + double-stranded DNA with abasic site (3,N4-ethenocytosine is recognized and efficiently excised from the 3,N4-ethenocytosine/G mismatch); Escherichia coli [Saparbaev 1998]
- 3,N4-ethenocytosine-mismatched double-stranded DNA + H2O -> 3,N4-ethenocytosine + double-stranded DNA with abasic site (Dug is active on duplex oligonucleotides (34-mers) that contain site-specific 3,N4-ethenocytosine/G, and 3,N4-ethenocytosine/A mismatches); Escherichia coli [Sung 2000]
- 3,N4-ethenocytosine-mismatched double-stranded DNA + H2O -> 3,N4-ethenocytosine + double-stranded DNA with abasic site (the enzyme excised both 3,N4-ethenocytosine and uracil from DNA. 3,N4-ethenocytosine is significantly better as a substrate in terms of binding and hydrolysis. The tighter binding of the 3,N4-ethenocytosine containing substrate by MUG probably also accounts for its activity against single-stranded DNA containing 3,N4-ethenocytosine. Cleavage of the single-stranded substrate is 1500fold slower than the double-stranded substrate. Of the different substrates tested, a duplex containing the 3,N4-ethenocytosine pair has the highest affinity for the enzyme, U/G is the next best substrate); Escherichia coli [O'Neill 2003]
- uracil-mismatched double-stranded DNA + H2O -> uracil + double-stranded DNA with abasic site (Dug is active on duplex oligonucleotides (34-mers) that contain site-specific U/G or U/A mismatches. Dug excises a near stoichiometric amount of uracil from U/G-containing oligonucleotide substrate. The lack of turnover is the result of strong binding by Dug to the reaction product apyrimidinic-site); Escherichia coli [Sung 2000]
- uracil-mismatched double-stranded DNA + H2O -> uracil + double-stranded DNA with abasic site (dsUDG can remove uracil from G/U mispairs); Escherichia coli [Gallinari 1996]
- uracil-mismatched double-stranded DNA + H2O -> uracil + double-stranded DNA with abasic site (excision of uracil from U/G mismatch); Escherichia coli [Saparbaev 1998]
- uracil-mismatched double-stranded DNA + H2O -> uracil + double-stranded DNA with abasic site (the enzyme activity against the uracil-containing single-stranded DNA is so low that it is not likely to be of any significance. Of the different substrates tested, a duplex containing the 3,N4-ethenocytosine pair has the highest affinity for the enzyme, U/G is the next best substrate); Escherichia coli [O'Neill 2003]

Activators (+):
- endonuclease IV (endonuclease IV stimulates Dug activity by enhancing the rate and extent of uracil excision by promoting dissociation of Dug from the apyrimidinic-site/G-containing 34-mer. Catalytically active endonuclease IV is required to mediate Dug turnover); Escherichia coli [Sung 2000]

Inhibitors (-):
- UdgB inhibition by dsDNA containing AP-site in the uracil-containing single-nucleotide bulge, UgdB is insensitive against UDG inhibition protein from Bacillus subtilis and shows no inhibition by uracil; Mycobacterium tuberculosis [Srinath 2007]
- double-strand uracil-DNA glycosylase is insensitive to uracil-DNA glycosylase inhibitor protein, i.e. Ugi; Escherichia coli [Sung 2000, Gallinari 1996]
- not inhibited by Ugi peptide; Thermus thermophilus [Xia 2014]

KM:
- 0.0000025 mM for 3,N4-ethenocytosine-mismatched double-stranded DNA; Escherichia coli [Saparbaev 1998]
- 0.0000227 mM for uracil-mismatched double-stranded DNA; Escherichia coli [Saparbaev 1998]

kcat:
- 0.0028 s-1 for uracil-mismatched double-stranded DNA; Escherichia coli [Saparbaev 1998]
- 0.016 s-1 for 3,N4-ethenocytosine-mismatched double-stranded DNA; Escherichia coli [Saparbaev 1998]

Source tissue:
- cell culture (poorly expressed in exponentially growing cells. Mug is overexpressed as cells enter stationary phase, and it is maintained at a fairly high level in resting cells. This is true of cells grown in rich or minimal media, and the principal regulation of mug is at the level of mRNA. Although the expression of mug is strongly dependent on the stationary-phase sigma factor, when cells are grown in minimal media, it shows only a modest dependence on stationary-phase sigma factor when cells are grown in rich media); Escherichia coli [Mokkapati 2001]

Variants:
- construction of mutants by insertion of kanamycin resistance marker in the UdgB active site motif GQDPY, phenotypes, overview; Mycobacterium tuberculosis [Srinath 2007]
- D75A (the mutant loses xanthine DNA glycosylase activity while retaining partial uracil and hypoxanthine DNA glycosylase activity); Thermus thermophilus [Xia 2014]
- D75N (the mutant loses xanthine DNA glycosylase activity while retaining much of their uracil and hypoxanthine DNA glycosylase activity); Thermus thermophilus [Xia 2014]
- D75Q (the mutant loses xanthine DNA glycosylase activity while retaining much of their uracil and hypoxanthine DNA glycosylase activity); Thermus thermophilus [Xia 2014]
- H190A (inactive); Thermus thermophilus [Xia 2014]
- N120A (the mutant loses xanthine DNA glycosylase activity while retaining partial uracil and hypoxanthine DNA glycosylase activity); Thermus thermophilus [Xia 2014]

Molecular weight:
- 18670 Da (matrix-assisted laser desorption-ionization mass spectrometry); Escherichia coli [Sung 2000]

pH optimum:
- 7.5 (assay at); Mycobacterium tuberculosis [Srinath 2007]

Temperature optimum:
- 37 °C (assay at); Mycobacterium tuberculosis [Srinath 2007]

Thermal stability:
- 60 °C (purified UdgB, stable up to, MtuUdgB is thermo-tolerant); Mycobacterium tuberculosis [Srinath 2007]

Crystal structure:
- crystal structure of the Escherichia coli MUG enzyme complexed with an oligonucleotide containing a non-hydrolysable deoxyuridine analogue mismatched with guanine; Escherichia coli [Barrett 1999]
- crystal structures of the mismatch-specific uracil DNA-glycosylase from Escherichia coli, and of a DNA complex, reveal a remarkable structural and functional homology to UDGs despite low sequence identity; Escherichia coli [Barrett 1998]

Cloning:
- expressed in Escherichia coli BH214 cells; Thermus thermophilus [Xia 2014]
- gene Rv1259, DNA and amino aid sequence determination and analysis, cloning and overexpression of His6-tagged wild-type and mutant enzymes in Escherichia coli strains; Mycobacterium tuberculosis [Srinath 2007]

Purification:
- HiTrap chelating column chromatography; Thermus thermophilus [Xia 2014]
- native and recombinant protein; Escherichia coli [Sung 2000]
- recombinant His6-tagged wild-type and mutant enzymes from Escherichia coli strains by nickel affinity chromatography; Mycobacterium tuberculosis [Srinath 2007]

Names used:
- UdgB is a family 5 UDG; Mycobacterium tuberculosis [Srinath 2007]
- double stranded DNA specific UDG; Mycobacterium tuberculosis [Srinath 2007]
- double-strand uracil-DNA glycosylase; Escherichia coli [Sung 2000]
- double-stranded uracil-DNA glycosylase; Escherichia coli [Saparbaev 1998]
- dsDNA specific UDG; Mycobacterium tuberculosis [Srinath 2007]
- dsUDG; Escherichia coli [Gallinari 1996, Saparbaev 1998]
- Dug; Escherichia coli [Sung 2000]
- family 5 UDGb; Thermus thermophilus [Xia 2014]
- family 5 uracil DNA glycosylase; Thermus thermophilus [Xia 2014]
- G:T/U mismatch-specific DNA glycosylase; Escherichia coli [Barrett 1998]
- MUG; Escherichia coli [Barrett 1998, Barrett 1999, O'Neill 2003, Mokkapati 2001]
- UDG; Thermus thermophilus [Xia 2014]
- UdgB; Mycobacterium tuberculosis [Srinath 2007]
- uracil DNA glycosylase; Mycobacterium tuberculosis [Srinath 2007]

References:
[Srinath 2007] Srinath, T.; Bharti, S.K.; Varshney, U. Substrate specificities and functional characterization of a thermo-tolerant uracil DNA glycosylase (UdgB) from Mycobacterium tuberculosis (2007), DNA Repair, 6, 1517-1528.
[Sung 2000] Sung, J.S. Mosbaugh, D.W.: Escherichia coli double-strand uracil-DNA glycosylase: involvement in uracil-mediated DNA base excision repair and stimulation of activity by endonuclease IV (2000), Biochemistry, 39, 10224-10235.
[Barrett 1998] Barrett, T.E.; Savva, R.; Panayotou, G.; Barlow, T.; Brown, T.; Jiricny, J.; Pearl, LH. Crystal structure of a G:T/U mismatch-specific DNA glycosylase: mismatch recognition by complementary-strand interactions. (1998), Cell, 92, 117-129.
[Barrett 1999] Barrett, T.E.; Schärer, O.D.; Savva, R.; Brown, T.; Jiricny, J.; Verdine, G.L.; Pearl, L.H. Crystal structure of a thwarted mismatch glycosylase DNA repair complex (1999), EMBO J., 18, 6599-6609.
[O'Neill 2003] O'Neill, R.J.; Vorobeva, O.V.; Shahbakhti, H.; Zmuda, E.; Bhagwat, A.S.; Baldwin, G.S. Mismatch uracil glycosylase from Escherichia coli: a general mismatch or a specific DNA glycosylase? (2003), J. Biol. Chem., 278, 20526-20532.
[Mokkapati 2001] Mokkapati, S.K.; Fernandez de Henestrosa, A.R.; Bhagwat, A.S. Escherichia coli DNA glycosylase Mug: a growth-regulated enzyme required for mutation avoidance in stationary-phase cells (2001), Mol. Microbiol., 41, 1101-1111.
[Gallinari 1996] Gallinari, P.; Jiricny, J. A new class of uracil-DNA glycosylases related to human thymine-DNA glycosylase (1996), Nature, 383, 735-738.
[Saparbaev 1998] Saparbaev, M.; Laval, J. 3,N4-ethenocytosine, a highly mutagenic adduct, is a primary substrate for Escherichia coli double-stranded uracil-DNA glycosylase and human mismatch-specific thymine-DNA glycosylase (1998), Proc. Natl. Acad. Sci. USA, 95, 8508-8513.
[Xia 2014] Xia, B.; Liu, Y.; Li, W.; Brice, A.; Dominy, B.; Cao, W. Specificity and catalytic mechanism in family 5 uracil DNA glycosylase (2014), J. Biol. Chem., 289, 18413-18426.